MIR3118-4 (Homo sapiens): relations recorded in Comparative Toxicogenomics Database

MIR3118-4 is affected by chromium(6+) [PMID 35101437].